Rotavirus interactions with the host innate system: viral entry into cells and viral double strand RNA (dsRNA) induce the generation of pathogen-associated molecular pathways (PAMPs)
Modulation of rotavirus severe gastroenteritis by the combination of probiotics and prebiotics. Guadalupe Gonzalez-Ochoa, et al. Arch Microbiol. 2017;199(7):953-961. PMC5548957, F2

Rotavirus interactions with the host innate system: viral entry into cells and viral double strand RNA (dsRNA) induce the generation of pathogen-associated molecular pathways (PAMPs). As a result, cytosolic pathogen recognition receptors (PRRs), such as RIG-I and MDA-5 are activated, leading to mitochondrial-associated adaptor protein MAVS-dependent activation of transcription factor IRF3/IRF7. Activated IRF3/IRF7 translocates to nucleus, where it induces the transcription of several genes resulting in the transcription and expression of IFN-α/β. IFN secretion from rotavirus infected cells results in the establishment of antiviral state in bystander cells, mediated by signaling through the transcription factors STAT1, STAT2, and IRF9. The viral protein NSP1 induces proteosomal degradation of RIG-I, MAVS, IRF3, and IRF7. On the other hand, the induction of IFN in rotavirus infected cells also requires nuclear factor κβ (NF-κβ), following the proteosomal degradation of its inhibitory partner IκB-α; NSP1 can block this pathway by inducing the proteosomal degradation of β-TrCP, which is an essential co-factor for IκB-α degradation. As a result, NSP1 affects the quality and intensity of the interferon response (Arnold and Patton ; Estes and Greenberg )

Candidate Homo sapiens genes, from OCR of the figure and alias matching: TLR3, TLR7, RIGI, IRF9, TBK1, IRF7, IRF3
Candidate Mus musculus genes, from OCR of the figure and alias matching: Tlr3, Tlr7, Rigi, Stat1, Irf9, Stat2, Tbk1, Irf7, Irf3, Ifna
